EC 3.3.2.10: soluble epoxide hydrolase (BRENDA) (part 15 of 26)

IC50 (continued):
- 0.000016 mM for 3-[1-[(4-chlorophenyl)carbamoyl]-3-phenylpiperidin-3-yl]propanoic acid; Homo sapiens [Shen 2009b]
- 0.000016 mM for N-(2,4-dichlorobenzyl)-1-(2-ethoxyethyl)-6-oxo-1,6-dihydropyridine-3-carboxamide; Homo sapiens [Taylor 2009]
- 0.000016 mM for N-(4-chlorophenyl)-3-(2-cyanoethyl)-3-phenylpiperidine-1-carboxamide; Rattus norvegicus [Shen 2009b]
- 0.000016 mM for N-[2-chloro-4-(methylsulfonyl)benzyl]-6-(3,3,3-trifluoropropoxy)pyridine-3-carboxamide; Rattus norvegicus [Taylor 2009]
- 0.0000164 mM for N-cyclohexyl-1-[(2,4,6-trimethylphenyl)sulfonyl]piperidine-4-carboxamide; Homo sapiens [Xie 2009]
- 0.000017 mM for 4-[([1-[(2,4-dimethylphenyl)sulfonyl]piperidin-4-yl]carbonyl)amino]benzoic acid (pH and temperature not specified in the publication); Homo sapiens [Pecic 2013]
- 0.000017 mM for N-(2,4-dichlorobenzyl)-4-[[(4-fluorophenyl)sulfonyl]amino]piperidine-1-carboxamide; Rattus norvegicus [Eldrup 2010]
- 0.0000172 mM for N-[(adamantan-1-yl)methyl]-2-[3-(adamantan-1-yl)propyl]hydrazine-1-carboxamide (pH 7.4, 37°C); Homo sapiens [Burmistrov 2018]
- 0.000018 mM for 1-[(2,4-dimethylphenyl)sulfonyl]-N-(2-methylpropyl)piperidine-4-carboxamide (pH and temperature not specified in the publication); Homo sapiens [Pecic 2013]
- 0.000018 mM for 4,4-diphenyl-N-(pyridin-3-yl)-butyramide; Rattus norvegicus [Eldrup 2009]
- 0.000018 mM for 4-methyl-N-[4-(trifluoromethoxy)phenyl]piperidine-1-carboxamide; Rattus norvegicus [Eldrup 2010]
- 0.000018 mM for 6-(trifluoromethyl)-N-[4-(trifluoromethyl)phenyl]-1,2-benzoxazol-3-amine; Homo sapiens [Shen 2009c]
- 0.000018 mM for 6-fluoro-N-(2-phenylcyclopropyl)-3,4-dihydro-1'H-spiro[chromene-2,4'-piperidine]-1'-carboxamide; Rattus norvegicus [Shen 2009a]
- 0.000018 mM for N-(3,3-diphenylpropyl)-6-[2-(pyrrolidin-1-yl)ethyl]pyridine-3-carboxamide; Homo sapiens [Taylor 2009]
- 0.000019 mM for 1-(4-(N2-(tetrahydro-2H-pyran-2-yloxy)oxalamido)benzyl)-3-adamantylurea (in 25 mM Bis-Tris/HCl, pH 7.0, at 30°C); Homo sapiens [Kim 2014]
- 0.000019 mM for 1-(4-(N2-tert-butyloxyoxalamido)benzyl)-3-adamantylurea (in 25 mM Bis-Tris/HCl, pH 7.0, at 30°C); Homo sapiens [Kim 2014]
- 0.000019 mM for 1-cyclohexyl-3-dodecyl urea (pH 7.0, 23°C); Homo sapiens [Wolf 2006]
- 0.000019 mM for 3-(hydroxymethyl)-N-[4-(trifluoromethoxy)phenyl]piperidine-1-carboxamide; Rattus norvegicus [Eldrup 2010]
- 0.000019 mM for 3-[1-[(4-chlorophenyl)carbamoyl]-3-(pyridin-2-yl)piperidin-3-yl]propanoic acid; Homo sapiens [Shen 2009b]
- 0.000019 mM for 3-methyl-3-phenyl-N-[3-[2-(quinoxalin-6-yl)ethyl]benzyl]piperidine-1-carboxamide; Rattus norvegicus [Shen 2009b]
- 0.000019 mM for 6-(isoquinolin-5-yl)-N-[4-(trifluoromethyl)phenyl]-1,2-benzoxazol-3-amine; Homo sapiens [Shen 2009c]
- 0.000019 mM for 7-(trifluoromethyl)-N-[5-(trifluoromethyl)pyridin-2-yl][1,2]oxazolo[5,4-c]pyridin-3-amine; Homo sapiens [Shen 2009c]
- 0.000019 mM for [6-(methylsulfonyl)-3,4-dihydro-1'H-spiro[chromene-2,4'-piperidin]-1'-yl][4-(trifluoromethyl)phenyl]methanone; Rattus norvegicus [Shen 2009a]
- 0.000019 mM for N-[2-chloro-4-(methylsulfamoyl)benzyl]-6-(3,3,3-trifluoropropoxy)pyridine-3-carboxamide; Rattus norvegicus [Taylor 2009]
- 0.0000191 mM for 3-[4-[(1-[[(1S,2R)-2-phenylcyclopropyl]carbamoyl]piperidin-4-yl)oxy]phenyl]propanoic acid (pH and temperature not specified in the publication); Homo sapiens [Takai 2015]
- 0.0000195 mM for 1,4-(phenylene)bis[(adamant-2-yl)urea] (pH and temperature not specified in the publication); Homo sapiens [Burmistrov 2014]
- 0.00002 mM for 1-[(2,4-dimethylphenyl)sulfonyl]-N-(2-methylphenyl)piperidine-4-carboxamide (pH and temperature not specified in the publication); Homo sapiens [Pecic 2013]
- 0.00002 mM for 1-[(2,4-dimethylphenyl)sulfonyl]-N-(4-phenoxyphenyl)piperidine-4-carboxamide (pH and temperature not specified in the publication); Homo sapiens [Pecic 2013]
- 0.00002 mM for 1-[(2,4-dimethylphenyl)sulfonyl]-N-[4-(piperidin-1-yl)phenyl]piperidine-4-carboxamide (pH and temperature not specified in the publication); Homo sapiens [Pecic 2013]
- 0.00002 mM for 1-[1-[(2S)-2-methylbutanoyl]piperidin-4-yl]-3-[4-(trifluoromethoxy)phenyl]urea (in sodium phosphate buffer (0.1 M, pH 7.4), at 30°C); Rattus norvegicus [Lee 2014]
- 0.00002 mM for 1-[4,6-bis(methylamino)-1,3,5-triazin-2-yl]-N-[2-(trifluoromethyl)benzyl]piperidine-4-carboxamide (pH and temperature not specified in the publication); Rattus norvegicus [Thalji 2013]
- 0.00002 mM for 4-oxo-N-(6,7,8,9-tetrahydro-5H-benzo[7]annulen-7-yl)-3,4-dihydro-1'H-spiro[chromene-2,4'-piperidine]-1'-carboxamide; Homo sapiens [Shen 2009a]
- 0.00002 mM for 6'-(methylsulfonyl)-N-(2-phenylcyclopropyl)-1H,4'H-spiro[azepane-4,3'-chromene]-1-carboxamide; Rattus norvegicus [Shen 2009a]
- 0.00002 mM for N-(2,4-dichlorobenzyl)-1-[(2,4,6-trimethylphenyl)sulfonyl]piperidine-4-carboxamide; Homo sapiens [Xie 2009]
- 0.0000201 mM for N-(1,2,3,4-tetrahydronaphthalen-1-yl)-1-[(2,4,6-trimethylphenyl)sulfonyl]piperidine-4-carboxamide; Homo sapiens [Xie 2009]
- 0.000021 mM for 4-oxo-N-(3-phenylcyclopentyl)-3,4-dihydro-1'H-spiro[chromene-2,4'-piperidine]-1'-carboxamide; Rattus norvegicus [Shen 2009a]
- 0.000021 mM for 6-(1-methyl-1H-pyrazol-5-yl)-4-oxo-N-(2-phenylcyclopropyl)-3,4-dihydro-1'H-spiro[chromene-2,4'-piperidine]-1'-carboxamide; Rattus norvegicus [Shen 2009a]
- 0.000021 mM for N-(2-chlorobenzyl)-6-(3,3,3-trifluoropropoxy)pyridine-3-carboxamide; Homo sapiens [Taylor 2009]
- 0.000021 mM for N-(2-phenylcyclopropyl)-3',4'-dihydro-1H-spiro[piperidine-4,2'-pyrano[3,2-b]pyridine]-1-carboxamide; Rattus norvegicus [Shen 2009a]
- 0.000021 mM for N-[2-chloro-4-(1H-tetrazol-5-yl)benzyl]-6-(3,3,3-trifluoropropoxy)pyridine-3-carboxamide; Homo sapiens [Taylor 2009]
- 0.000022 mM for 1-[3-(3-morpholin-4-ylpropoxy)phenyl]-3-[(3S,5S)-tricyclo[3.3.1.13,7]dec-1-yl]thiourea; Homo sapiens [Anandan 2009]
- 0.000022 mM for N-(2-chlorobenzyl)-6-(3,3,3-trifluoropropoxy)pyridine-3-carboxamide; Rattus norvegicus [Taylor 2009]
- 0.0000229 mM for N-[2-(adamantan-1-yl)butyl]-N'-(3,5,7-trimethyladamantan-1-yl)urea (pH 7.4, 37°C); Homo sapiens [Burmistrov 2018]
- 0.000023 mM for (R)-N-[3-(4-fluorophenyl)-3-(4-methanesulfonyl-phenyl)-propyl]-6-hydroxy-nicotinamide; Homo sapiens [Eldrup 2009]
- 0.000023 mM for 1-[(2,4-dimethylphenyl)sulfonyl]-N-(isoquinolin-5-yl)piperidine-4-carboxamide (pH and temperature not specified in the publication); Homo sapiens [Pecic 2013]
- 0.000023 mM for 1-[(2,4-dimethylphenyl)sulfonyl]-N-[4-(trifluoromethoxy)phenyl]piperidine-4-carboxamide (pH and temperature not specified in the publication); Homo sapiens [Pecic 2013]
- 0.000023 mM for 2-hydroxy-N-[3-(3-morpholin-4-ylpropoxy)phenyl]-3-[(3S,5S)-tricyclo[3.3.1.13,7]dec-1-yl]propanamide; Homo sapiens [Anandan 2009]
- 0.000023 mM for 6-(methylsulfonyl)-4-oxo-N-(2-phenylcyclopropyl)-3,4-dihydro-1'H-spiro[chromene-2,4'-piperidine]-1'-carboxamide; Rattus norvegicus [Shen 2009a]
- 0.000023 mM for 6-(pyridin-3-yl)-N-[5-(trifluoromethyl)pyridin-2-yl]-1,2-benzoxazol-3-amine; Homo sapiens [Shen 2009c]
- 0.000023 mM for ethyl 1-[4-[(cyclohexylcarbamoyl)amino]benzyl]-1H-pyrrole-2-carboxylate (in 25 mM Bis-Tris-HCl, pH 7.0, at 37°C); Homo sapiens [la Buscato 2012]
- 0.0000234 mM for N,N'-butane-1,4-diylbis[N'-(3,5-dimethyladamantan-1-yl)urea] (pH 7.4, 37°C); Homo sapiens [Burmistrov 2018]
- 0.0000239 mM for N-(2,4-dichlorobenzyl)-1-[(4-methoxy-2,3,6-trimethylphenyl)sulfonyl]piperidine-4-carboxamide; Homo sapiens [Xie 2009]
- 0.000024 mM for (R)-4-cyano-N-[3-(4-fluorophenyl)-3-(4-methanesulfonyl-phenyl)-propyl]-benzamide; Rattus norvegicus [Eldrup 2009]
- 0.000024 mM for N-[4-(trifluoromethoxy)phenyl]piperidine-1-carboxamide; Rattus norvegicus [Eldrup 2010]
- 0.0000249 mM for N-(3,5,7-trimethyladamantan-1-yl)-4-([[(3,5,7-trimethyladamantan-1-yl)carbamoyl]amino]methyl)piperidine-1-carboxamide (pH 7.4, 37°C); Rattus norvegicus [Burmistrov 2018]
- 0.000025 mM for 1-[(2,4-dimethylphenyl)sulfonyl]-N-(4-methoxyphenyl)piperidine-4-carboxamide (pH and temperature not specified in the publication); Homo sapiens [Pecic 2013]
- 0.000025 mM for N-(3,5-dichlorophenyl)-1-[(2,4-dimethylphenyl)sulfonyl]piperidine-4-carboxamide (pH and temperature not specified in the publication); Homo sapiens [Pecic 2013]
- 0.000025 mM for N-[4-(methylsulfonyl)benzyl]-6-(3,3,3-trifluoropropoxy)pyridine-3-carboxamide; Rattus norvegicus [Taylor 2009]
- 0.000025 mM for N-[4-(trifluoromethyl)phenyl]-1,2-benzoxazol-3-amine; Homo sapiens [Shen 2009c]
- 0.0000251 mM for N-(3-methylbutyl)-1-[(2,4,6-trimethylphenyl)sulfonyl]piperidine-4-carboxamide; Homo sapiens [Xie 2009]
- 0.0000253 mM for N,N'-bis(3,5,7-trimethyladamantan-1-yl)urea (pH 7.4, 37°C); Rattus norvegicus [Burmistrov 2018]
- 0.0000254 mM for N-[1-(adamantan-1-yl)ethyl]-N'-(3,5,7-trimethyladamantan-1-yl)urea (pH 7.4, 37°C); Homo sapiens [Burmistrov 2018]
- 0.000026 mM for 3-(3-amino-3-oxopropyl)-N-(4-chlorophenyl)-3-phenylpiperidine-1-carboxamide; Rattus norvegicus [Shen 2009b]
- 0.000026 mM for N-(4,4-diphenyl-butyl)-nicotinamide; Rattus norvegicus [Eldrup 2009]
- 0.000026 mM for N-(4-chlorophenyl)-3-[3-oxo-3-(1H-tetrazol-5-ylamino)propyl]-3-phenylpiperidine-1-carboxamide; Rattus norvegicus [Shen 2009b]
- 0.0000263 mM for 1,4-(tetramethylene)bis[(adamant-1-yl)methyl]urea (pH and temperature not specified in the publication); Homo sapiens [Burmistrov 2014]
- 0.000027 mM for 1-adamantan-1-yl-3-(5-[2-(2-ethoxyethoxy)ethoxy]pentyl)urea (pH 7.5, 30°C); Felis catus [Hwang 2007]
- 0.000027 mM for ethyl 1-[3-[(cyclohexylcarbamoyl)amino]benzyl]-1H-pyrrole-2-carboxylate (in 25 mM Bis-Tris-HCl, pH 7.0, at 37°C); Homo sapiens [la Buscato 2012]
- 0.000027 mM for ethyl 2-ethyl 3-[3-(N-((2-trifluoromethyl)benzyl)benzamide)]-propanoate (pH 7.0, 22°C); Homo sapiens [Bloecher 2016]
- 0.000027 mM for N-(2,4-dichlorobenzyl)-4-hydroxy-4-phenylpiperidine-1-carboxamide; Rattus norvegicus [Eldrup 2010]
- 0.000027 mM for N-[4-(trifluoromethyl)phenyl][1,2]oxazolo[5,4-b]pyridin-3-amine; Homo sapiens [Shen 2009c]
- 0.0000274 mM for N-(2-chlorobenzyl)-1-[(2,4,6-trimethylphenyl)sulfonyl]piperidine-4-carboxamide; Homo sapiens [Xie 2009]
- 0.0000277 mM for N-[(1s,2R,3S)-2,3-diphenylcyclopropyl]-4-methylpiperazine-1-carboxamide (pH and temperature not specified in the publication); Rattus norvegicus [Takai 2015]
- 0.000028 mM for 1-(1-acetylpiperidin-4-yl)-3-cycloheptylurea; Homo sapiens [Tsai 2010]
- 0.000028 mM for 2-cyclohexyl-N-[3-(3-morpholin-4-ylpropoxy)phenyl]acetamide; Homo sapiens [Anandan 2009]
- 0.000028 mM for 3-[1-[(4-chlorophenyl)carbamoyl]-3-(pyridin-3-yl)piperidin-3-yl]propanoic acid; Homo sapiens [Shen 2009b]
- 0.000028 mM for 4-(3-methyl-1,2,4-oxadiazol-5-yl)-N-(2-phenylcyclopropyl)piperidine-1-carboxamide; Homo sapiens [Shen 2009d]
- 0.000028 mM for 4-oxo-N-(6,7,8,9-tetrahydro-5H-benzo[7]annulen-7-yl)-3,4-dihydro-1'H-spiro[chromene-2,4'-piperidine]-1'-carboxamide; Rattus norvegicus [Shen 2009a]
- 0.0000281 mM for 4-[[(1r,4r)-4-[[(3,5,7-trimethyladamantan-1-yl)carbamoyl]amino]cyclohexyl]oxy]benzoic acid (pH 7.4, 37°C); Rattus norvegicus [Burmistrov 2018]
- 0.0000283 mM for 2-(tricyclo[3.3.1.13,7]dec-1-yl)-N-[1-(trifluoroacetyl)piperidin-4-yl]acetamide; Homo sapiens [Tsai 2010]
- 0.0000285 mM for 2-[2-(adamantan-1-yl)ethyl]-N-[(adamantan-1-yl)methyl]hydrazine-1-carboxamide (pH 7.4, 37°C); Homo sapiens [Burmistrov 2018]
- 0.0000287 mM for N-[2-chloro-5-(trifluoromethyl)benzyl]-1-[(2,4,6-trimethylphenyl)sulfonyl]piperidine-4-carboxamide; Homo sapiens [Xie 2009]
- 0.000029 mM for 1-(3-(5-(hydroxyureido)methyl-2-methoxyphenoxy)propyl)-3-[4-(trifluoromethoxy)phenyl]urea (recombinant enzyme, pH 7.0, 22°C); Homo sapiens [Meirer 2016]
- 0.000029 mM for 1-cyclohexyl-3-hexyl urea (pH 7.0, 23°C); Homo sapiens [Wolf 2006]
- 0.000029 mM for 2-methyl-N-[4-(trifluoromethoxy)phenyl]piperidine-1-carboxamide; Rattus norvegicus [Eldrup 2010]
- 0.000029 mM for 6-(methylsulfonyl)-4-oxo-N-(2-phenylcyclopropyl)-3,4-dihydro-1'H-spiro[chromene-2,4'-piperidine]-1'-carboxamide; Rattus norvegicus [Shen 2009a]
- 0.000029 mM for N-(4-chlorophenyl)-3-[3-oxo-3-(1H-tetrazol-5-ylamino)propyl]-3-phenylpiperidine-1-carboxamide; Homo sapiens [Shen 2009b]
- 0.000029 mM for N-cyclobutyl-1-[(2,4-dimethylphenyl)sulfonyl]piperidine-4-carboxamide (pH and temperature not specified in the publication); Homo sapiens [Pecic 2013]
- 0.0000291 mM for 1-trifluoromethoxyphenyl-3-(1-propionylpiperidin-4-yl)-urea (in sodium phosphate buffer (0.1 M, pH 7.4), at 30°C); Rattus norvegicus [Lee 2014]
- 0.0000291 mM for N-[1-(4-chlorophenyl)ethyl]-1-[(2,4,6-trimethylphenyl)sulfonyl]piperidine-4-carboxamide; Homo sapiens [Xie 2009]
- 0.00003 mM for 1-[(2,4-dimethylphenyl)sulfonyl]-N-[4-(trifluoromethyl)phenyl]piperidine-4-carboxamide (pH and temperature not specified in the publication); Homo sapiens [Pecic 2013]
- 0.00003 mM for 3-[1-[(4-chlorophenyl)carbamoyl]-3-(pyridin-4-yl)piperidin-3-yl]propanoic acid; Homo sapiens [Shen 2009b]
- 0.00003 mM for ethyl 2-ethyl 3-[4-(N-(4-methoxy(2-trifluoromethyl)benzyl)-benzamide)]propanoate (pH 7.0, 22°C); Homo sapiens [Bloecher 2016]
- 0.00003 mM for ethyl 2-ethyl-3-[4-(N-((2-trifluoromethoxy)benzyl)-benzamide)]prop (pH 7.0, 22°C); Homo sapiens [Bloecher 2016]
- 0.000031 mM for 4'-hydroxy-N-(2-phenylcyclopropyl)-3',4'-dihydro-1H-spiro[piperidine-4,2'-pyrano[3,2-b]pyridine]-1-carboxamide; Rattus norvegicus [Shen 2009a]
- 0.000031 mM for N-(3,3-diphenyl-propyl)-2-pyridine-3-ylacetamide; Homo sapiens [Eldrup 2009]
- 0.000031 mM for N-(4-chlorophenyl)-3-[3-(diethylamino)-3-oxopropyl]-3-phenylpiperidine-1-carboxamide; Rattus norvegicus [Shen 2009b]
- 0.000031 mM for N-[4-(trifluoromethyl)phenyl][1,2]oxazolo[5,4-c]pyridin-3-amine; Homo sapiens [Shen 2009c]
- 0.000032 mM for 1-[3-methyl-5-(methylamino)phenyl]-N-[2-(trifluoromethyl)benzyl]piperidine-4-carboxamide (pH and temperature not specified in the publication); Rattus norvegicus [Thalji 2013]
- 0.000032 mM for N-(3,4-dichlorobenzyl)-1-[(2,4,6-trimethylphenyl)sulfonyl]piperidine-4-carboxamide; Homo sapiens [Xie 2009]
- 0.000032 mM for N-(4-chlorophenyl)-3-[3-(methylamino)-3-oxopropyl]-3-phenylpiperidine-1-carboxamide; Rattus norvegicus [Shen 2009b]
- 0.000032 mM for N-(5-chloro-1,3-benzoxazol-2-yl)-2-cyclopentylacetamide (pH 7.4, 22°C); Homo sapiens [Xing 2011]
- 0.0000322 mM for N-(2,4-difluorobenzyl)-1-[(2,4,6-trimethylphenyl)sulfonyl]piperidine-4-carboxamide; Homo sapiens [Xie 2009]
- 0.000033 mM for 1,3-dicyclohexyl urea (pH 7.0, 23°C); Homo sapiens [Wolf 2006]
- 0.000033 mM for N-(2-phenylcyclopropyl)-4-[3-(pyrimidin-2-yl)-1,2,4-oxadiazol-5-yl]piperidine-1-carboxamide; Homo sapiens [Shen 2009d]
- 0.0000336 mM for N'-(2-chlorophenyl)-1-[(2,4,6-trimethylphenyl)sulfonyl]piperidine-4-carbohydrazide; Homo sapiens [Xie 2009]
- 0.000034 mM for N-(4-chlorophenyl)-3-[2-oxo-2-(1H-tetrazol-5-ylamino)ethyl]-3-phenylpiperidine-1-carboxamide; Rattus norvegicus [Shen 2009b]
- 0.0000345 mM for 4-[[(1r,4r)-4-[[(3,5,7-trimethyladamantan-1-yl)carbamoyl]amino]cyclohexyl]oxy]benzoic acid (pH 7.4, 37°C); Mus musculus [Burmistrov 2018]
- 0.000035 mM for 1-(1-acetylpiperidin-4-yl)-3-cycloheptylurea; Rattus norvegicus [Eldrup 2010]
- 0.000035 mM for N-(2,3-dihydro-1H-inden-1-yl)-4-oxo-3,4-dihydro-1'H-spiro[chromene-2,4'-piperidine]-1'-carboxamide; Rattus norvegicus [Shen 2009a]
- 0.000035 mM for N-(3,3-diphenylpropyl)-1-[(2,4,6-trimethylphenyl)sulfonyl]piperidine-4-carboxamide; Homo sapiens [Xie 2009]
- 0.000035 mM for N1-(4-(2-adamantylacetamido)phenyl)-N2-methyl-N2-(methyloxy)oxalamide (in 25 mM Bis-Tris/HCl, pH 7.0, at 30°C); Homo sapiens [Kim 2014]
- 0.000036 mM for 4-[3-(pyridin-2-yl)-1,2,4-oxadiazol-5-yl]-N-(6,7,8,9-tetrahydro-5H-benzo[7]annulen-7-yl)piperidine-1-carboxamide; Homo sapiens [Shen 2009d]
- 0.0000372 mM for N-(2-methylcyclohexyl)-1-[(2,4,6-trimethylphenyl)sulfonyl]piperidine-4-carboxamide; Homo sapiens [Xie 2009]
- 0.0000373 mM for N-cyclopentyl-1-[(2,4,6-trimethylphenyl)sulfonyl]piperidine-4-carboxamide; Homo sapiens [Xie 2009]
- 0.000039 mM for 4-oxo-N-(1,2,3,4-tetrahydronaphthalen-2-yl)-3,4-dihydro-1'H-spiro[chromene-2,4'-piperidine]-1'-carboxamide; Rattus norvegicus [Shen 2009a]
- 0.000039 mM for ethyl 1-[2-[(cyclohexylcarbamoyl)amino]benzyl]-1H-pyrrole-2-carboxylate (in 25 mM Bis-Tris-HCl, pH 7.0, at 37°C); Homo sapiens [la Buscato 2012]
- 0.000039 mM for N-(2,4-dichlorobenzyl)-4-[(4-fluorophenyl)sulfonyl]piperidine-1-carboxamide; Rattus norvegicus [Eldrup 2010]
- 0.0000394 mM for N-(naphthalen-1-ylmethyl)-1-[(2,4,6-trimethylphenyl)sulfonyl]piperidine-4-carboxamide; Homo sapiens [Xie 2009]
- 0.0000396 mM for N-(4-methylcyclohexyl)-1-[(2,4,6-trimethylphenyl)sulfonyl]piperidine-4-carboxamide; Homo sapiens [Xie 2009]
- 0.0000397 mM for 1-[[1-((adamant-1-yl)methylcarbamoyl)piperidin-4-yl]methyl]-3-[(adamant-1-yl)methyl]urea (pH and temperature not specified in the publication); Homo sapiens [Burmistrov 2014]
- 0.0000397 mM for N-[(adamantan-1-yl)methyl]-4-[([[(adamantan-1-yl)methyl]carbamoyl]amino)methyl]piperidine-1-carboxamide (pH 7.4, 37°C); Homo sapiens [Burmistrov 2018]
- 0.0000399 mM for N-(3-hydroxytricyclo[3.3.1.13,7]dec-1-yl)-2-(tricyclo[3.3.1.13,7]dec-1-yl)acetamide; Homo sapiens [Tsai 2010]
- 0.00004 mM for 1-[4-(methylamino)-6-(4-methylpiperazin-1-yl)-1,3,5-triazin-2-yl]-N-[2-(trifluoromethyl)benzyl]piperidine-4-carboxamide (pH and temperature not specified in the publication); Rattus norvegicus [Thalji 2013]
- 0.00004 mM for 1-[6-methyl-2-(methylamino)pyrimidin-4-yl]-N-[2-(trifluoromethyl)benzyl]piperidine-4-carboxamide (pH and temperature not specified in the publication); Rattus norvegicus [Thalji 2013]
- 0.00004 mM for 5-(trifluoromethyl)-N-[4-(trifluoromethyl)phenyl]-1,2-benzoxazol-3-amine; Homo sapiens [Shen 2009c]
- 0.00004 mM for ethyl (E)-3-[N-((2-trifluoromethyl)benzyl)benzamide]-alpha-ethylcinnamate (pH 7.0, 22°C); Homo sapiens [Bloecher 2016]
- 0.000041 mM for 1-[(2,4-dimethylphenyl)sulfonyl]-N-(1,2,3,4-tetrahydronaphthalen-1-yl)piperidine-4-carboxamide (pH and temperature not specified in the publication); Homo sapiens [Pecic 2013]
- 0.000041 mM for N-(2,4-dichlorobenzyl)-3-(hydroxymethyl)piperidine-1-carboxamide; Rattus norvegicus [Eldrup 2010]
- 0.000042 mM for N-benzyl-1-[(2,4,6-trimethylphenyl)sulfonyl]piperidine-4-carboxamide; Homo sapiens [Xie 2009]
- 0.000043 mM for ethyl 1-(2-((3-((3s,5s,7s)-adamantan-1-yl)ureido)methyl)benzyl)-1H-pyrrole-2-carboxylate (in 25 mM Bis-Tris-HCl, pH 7.0, at 37°C); Homo sapiens [la Buscato 2012]
- 0.000043 mM for N-[3-carbamoyl-4-(piperidin-1-yl)phenyl]-1-[(2,4-dimethylphenyl)sulfonyl]piperidine-4-carboxamide (pH and temperature not specified in the publication); Homo sapiens [Pecic 2013]
- 0.0000433 mM for N-(2-phenylethyl)-1-[(2,4,6-trimethylphenyl)sulfonyl]piperidine-4-carboxamide; Homo sapiens [Xie 2009]
- 0.000044 mM for ethyl 2-ethyl 3-[4-(N-((2-trifluoromethyl)benzyl)benzamide)]propanoate (pH 7.0, 22°C); Homo sapiens [Bloecher 2016]
- 0.0000445 mM for N-(2,4-dichlorobenzyl)-1-[(2,4,6-tri-tert-butylphenyl)sulfonyl]piperidine-4-carboxamide; Homo sapiens [Xie 2009]
- 0.000045 mM for 4,4-diphenyl-N-(pyridin-3-yl)-butyramide; Homo sapiens [Eldrup 2009]
- 0.000045 mM for N-(4-bromophenyl)-1-[(2,4-dimethylphenyl)sulfonyl]piperidine-4-carboxamide (pH and temperature not specified in the publication); Homo sapiens [Pecic 2013]
- 0.000046 mM for 4-(hydroxymethyl)-N-[4-(trifluoromethoxy)phenyl]piperidine-1-carboxamide; Rattus norvegicus [Eldrup 2010]
- 0.000046 mM for ethyl 1-(3-((3-((3s,5s,7s)-adamantan-1-yl)ureido)methyl)benzyl)-1H-pyrrole-2-carboxylate (in 25 mM Bis-Tris-HCl, pH 7.0, at 37°C); Homo sapiens [la Buscato 2012]
- 0.0000469 mM for N-(2,4-dichlorobenzyl)-1-[(2,4-dimethylphenyl)sulfonyl]piperidine-4-carboxamide; Homo sapiens [Xie 2009]
- 0.000048 mM for N-[3-(3-morpholin-4-ylpropoxy)phenyl]-2-oxo-4-[(3S,5S)-tricyclo[3.3.1.13,7]dec-1-yl]butanamide; Homo sapiens [Anandan 2009]
- 0.000049 mM for 6'-(methylsulfonyl)-N-(2-phenylcyclopropyl)-1H,4'H-spiro[azepane-4,3'-chromene]-1-carboxamide; Rattus norvegicus [Shen 2009a]
- 0.000049 mM for N-[3-(3-morpholin-4-ylpropoxy)phenyl]-2-oxo-3-[(3S,5S)-tricyclo[3.3.1.13,7]dec-1-yl]propanamide; Homo sapiens [Anandan 2009]
- 0.0000491 mM for N-(2,3-dihydro-1H-inden-2-yl)-1-[(2,4,6-trimethylphenyl)sulfonyl]piperidine-4-carboxamide; Homo sapiens [Xie 2009]
- 0.00005 mM for N-(4-chlorobenzyl)-1-[(2,4,6-trimethylphenyl)sulfonyl]piperidine-4-carboxamide; Homo sapiens [Xie 2009]
- 0.00005 mM for N-benzyl-6-(3,3,3-trifluoropropoxy)pyridine-3-carboxamide; Rattus norvegicus [Taylor 2009]
- 0.00005 mM for N1-(adamant-2-yl)-N2-(benzyloxy)oxalamide (in 25 mM Bis-Tris/HCl, pH 7.0, at 30°C); Homo sapiens [Kim 2014]
- 0.000052 mM for [1-[(4-chlorophenyl)carbamoyl]-3-phenylpiperidin-3-yl]acetic acid; Homo sapiens [Shen 2009b]
- 0.0000521 mM for 1-[(4-chloro-2,5-dimethylphenyl)sulfonyl]-N-(2,4-dichlorobenzyl)piperidine-4-carboxamide; Homo sapiens [Xie 2009]
- 0.000054 mM for 4-(1,2,4-oxadiazol-3-yl)-N-(2-phenylcyclopropyl)piperidine-1-carboxamide; Homo sapiens [Shen 2009d]
- 0.0000541 mM for N-(2-chloro-4-fluorobenzyl)-1-[(2,4,6-trimethylphenyl)sulfonyl]piperidine-4-carboxamide; Homo sapiens [Xie 2009]
- 0.000055 mM for N-(3,4-dichlorophenyl)-1-[(2,4-dimethylphenyl)sulfonyl]piperidine-4-carboxamide (pH and temperature not specified in the publication); Homo sapiens [Pecic 2013]
- 0.000055 mM for N-[3-(3-morpholin-4-ylpropoxy)phenyl]-2-[4-(trifluoromethyl)phenyl]acetamide; Homo sapiens [Anandan 2009]
- 0.0000556 mM for 3-[4-[(1-[[(1S,2R)-2-phenylcyclopropyl]carbamoyl]piperidin-4-yl)oxy]phenyl]propanoic acid (pH and temperature not specified in the publication); Rattus norvegicus [Takai 2015]
- 0.000057 mM for 12-(3-adamantane-1-yl-ureido)-dodecanoic acid (recombinant SPEH1); Strongylocentrotus purpuratus [Harris 2008]
- 0.000058 mM for 6-(pyridin-4-yl)-N-[5-(trifluoromethyl)pyridin-2-yl]-1,2-benzoxazol-3-amine; Homo sapiens [Shen 2009c]
- 0.000059 mM for 12-(3-adamantane-1-yl-ureido)-dodecanoic acid (crude extract from gonads); Strongylocentrotus purpuratus [Harris 2008]
- 0.000059 mM for N-(1,2-benzoxazol-3-yl)-3-methyl-3-phenylpiperidine-1-carboxamide; Homo sapiens [Shen 2009b]
- 0.000059 mM for N-(4-chlorophenyl)-3-phenyl-3-[2-(1H-tetrazol-5-yl)ethyl]piperidine-1-carboxamide; Rattus norvegicus [Shen 2009b]
- 0.0000591 mM for N-(2,5-dichlorobenzyl)-1-[(2,4,6-trimethylphenyl)sulfonyl]piperidine-4-carboxamide; Homo sapiens [Xie 2009]
- 0.00006 mM for N-[4-(trifluoromethoxy)phenyl]-1,2-benzoxazol-3-amine; Homo sapiens [Shen 2009c]
- 0.00006-0.5 mM (QSAR and classification in a seven-discriptor model of enzyme inhibition by 348 urea-like compounds, IC50 ranging from 60 nM to 0.5 mM, overview); Homo sapiens [McElroy 2003]
- 0.00006-0.5 mM (quantitative structure-activity relationship, QSAR, and classification in a five-discriptor model of enzyme inhibition by 348 urea-like compounds, IC50 ranging from 60 nM to 0.5 mM, overview); Mus musculus [McElroy 2003]
- 0.0000606 mM for N-[(3-ethyladamantan-1-yl)methyl]-N'-1,3,5-triazatricyclo[3.3.1.13,7]decan-7-ylurea (pH 7.4, 37°C); Homo sapiens [Burmistrov 2018]
- 0.000063 mM for ethyl (E)-4-[N-((2-(trifluoromethyl)-benzyl)benzamide]-alpha-ethylcinnamate (pH 7.0, 22°C); Homo sapiens [Bloecher 2016]
- 0.000064 mM for N'-[2-(3-chlorophenyl)ethyl]-1-[(2,4,6-trimethylphenyl)sulfonyl]piperidine-4-carbohydrazide; Homo sapiens [Xie 2009]
- 0.000066 mM for N-[4-chloro-2-(methylsulfonyl)benzyl]-6-(3,3,3-trifluoropropoxy)pyridine-3-carboxamide; Homo sapiens [Taylor 2009]
- 0.0000662 mM for N,N'-bis(3,5,7-trimethyladamantan-1-yl)urea (pH 7.4, 37°C); Mus musculus [Burmistrov 2018]
- 0.000069 mM for N1-(4-((2-adamantylacetamido)methyl)phenyl)-N2-methyl-N2-methyloxyoxalamide (in 25 mM Bis-Tris/HCl, pH 7.0, at 30°C); Homo sapiens [Kim 2014]
- 0.00007 mM for (E)-N-methoxy-N-methyl 3-[4-(N-((2-trifluoromethyl)benzyl)-benzamide)]but-2-enamide (pH 7.0, 22°C); Homo sapiens [Bloecher 2016]
- 0.00007 mM for 3-[1-[(4-chlorophenyl)carbamoyl]-3-phenylpiperidin-3-yl]propanoic acid; Rattus norvegicus [Shen 2009b]
- 0.00007 mM for 6-(1H-indol-5-yl)-N-[4-(trifluoromethyl)phenyl]-1,2-benzoxazol-3-amine; Homo sapiens [Shen 2009c]
- 0.00007 mM for 6-(3-methylpyridin-2-yl)-N-[5-(trifluoromethyl)pyridin-2-yl]-1,2-benzoxazol-3-amine; Homo sapiens [Shen 2009c]
- 0.00007 mM for N-(3-phenyl-propyl)-nicotinamide; Rattus norvegicus [Eldrup 2009]
- 0.000073 mM for 1-(4-((3-((3s,5s,7s)-adamantan-1-yl)ureido)methyl)benzyl)-1H-pyrrole-2-carboxylic acid (in 25 mM Bis-Tris-HCl, pH 7.0, at 37°C); Homo sapiens [la Buscato 2012]
- 0.000074 mM for 7-(trifluoromethyl)-N-[6-(trifluoromethyl)pyridin-3-yl]-1,2-benzoxazol-3-amine; Homo sapiens [Shen 2009c]
- 0.0000753 mM for 4,5-dimethoxy-2-nitrophenyl 4-[(2,4-dichlorobenzyl)carbamoyl]piperidine-1-carboxylate; Homo sapiens [Xie 2009]
- 0.0000757 mM for 3-[4-[(1-[[(1S,2S,3R)-2-methyl-3-phenylcyclopropyl]carbamoyl]piperidin-4-yl)oxy]phenyl]propanoic acid (pH and temperature not specified in the publication); Homo sapiens [Takai 2015]
- 0.000076 mM for 3-[1-[(4-chlorophenyl)carbamoyl]-3-phenylpiperidin-3-yl]propanoic acid; Rattus norvegicus [Shen 2009b]
- 0.000077 mM for N-(4-chlorobenzyl)-6-(3,3,3-trifluoropropoxy)pyridine-3-carboxamide; Homo sapiens [Taylor 2009]
- 0.000078 mM for N-[4-chloro-3-(trifluoromethyl)phenyl]-1-[(2,4-dimethylphenyl)sulfonyl]piperidine-4-carboxamide (pH and temperature not specified in the publication); Homo sapiens [Pecic 2013]
- 0.000079 mM for 1-trifluoromethoxyphenyl-3-(1-acetylpiperidin-4-yl)urea (in bis-Tris/HCl buffer, pH 7.0, at 25°C); Rattus norvegicus [Liu 2009a]
- 0.0000796 mM for 2-[3-(adamantan-1-yl)propyl]-N-(3,5-dimethyladamantan-1-yl)hydrazine-1-carboxamide (pH 7.4, 37°C); Homo sapiens [Burmistrov 2018]
- 0.00008 mM for 1-[4-[[2-(dimethylamino)ethyl](methyl)amino]-6-(methylamino)-1,3,5-triazin-2-yl]-N-[2-(trifluoromethyl)benzyl]piperidine-4-carboxamide (pH and temperature not specified in the publication); Rattus norvegicus [Thalji 2013]
- 0.00008 mM for 4-([3-(2-naphthyl)oxiran-2-yl]carbonyl)benzoic acid (IC50 is 0.00008 mM); Mus musculus [Morisseau 1998]
- 0.00008 mM for N-(2-cyanobenzyl)-1-[4-methyl-6-(methylamino)-1,3,5-triazin-2-yl]piperidine-4-carboxamide (pH and temperature not specified in the publication); Rattus norvegicus [Thalji 2013]
- 0.00008 mM for N-[5-[2-(2-ethoxyethoxy)ethoxy]pentyl]-N'-(4-hydroxyadamantan-1-yl)urea (pH 7.4, 37°C); Mus musculus [Liu 2015]
- 0.00008 mM for N-methoxy-N-methyl 3-[4-(N-((2-trifluoromethyl)benzyl)-benzamide)]cyclopropanecarboxamide (pH 7.0, 22°C); Homo sapiens [Bloecher 2016]
- 0.000084 mM for N-adamantan-1-yl-N'-(5-hydroxypentyl)urea (pH 7.4, 37°C); Homo sapiens [Liu 2015]
- 0.0000852 mM for 1-cyclohexyl-3-dodecyl urea; Homo sapiens [Shen 2009c]
- 0.000086 mM for 1-adamantan-1-yl-3-(5-[2-(2-ethoxyethoxy)ethoxy]pentyl)urea (pH 7.5, 30°C); Canis lupus [Hwang 2007]
- 0.000087 mM for (R)-N-[3-(4-fluorophenyl)-3-(4-methanesulfonyl-phenyl)-propyl]-6-hydroxy-nicotinamide; Rattus norvegicus [Eldrup 2009]
- 0.000087 mM for ethyl 1-(4-((3-((3s,5s,7s)-adamantan-1-yl)ureido)methyl)benzyl)-1H-pyrrole-2-carboxylate (in 25 mM Bis-Tris-HCl, pH 7.0, at 37°C); Homo sapiens [la Buscato 2012]
- 0.0000876 mM for N-(2,4-dichlorobenzyl)-1-[(2-fluorophenyl)sulfonyl]piperidine-4-carboxamide; Homo sapiens [Xie 2009]
- 0.000088 mM for N-[3-(3-morpholin-4-ylpropoxy)phenyl]-N-[(3S,5S)-tricyclo[3.3.1.13,7]dec-1-yl]formamide; Homo sapiens [Anandan 2009]
- 0.00009 mM for (4-methylphenyl)[3-(2-naphthyl)oxiran-2-yl]methanol (IC50 is 0.00009 mM); Mus musculus [Morisseau 1998]
- 0.000091 mM for 6-(2-fluorophenyl)-N-[5-(trifluoromethyl)pyridin-2-yl]-1,2-benzoxazol-3-amine; Homo sapiens [Shen 2009c]
- 0.0000911 mM for 1-[(2-bromophenyl)sulfonyl]-N-(2,4-dichlorobenzyl)piperidine-4-carboxamide; Homo sapiens [Xie 2009]
- 0.0000915 mM for N,N'-hexane-1,6-diylbis[N'-[2-(adamantan-1-yl)-2-phenylethyl]urea] (pH 7.4, 37°C); Homo sapiens [Burmistrov 2018]
- 0.000093 mM for N-[3-(3-morpholin-4-ylpropoxy)phenyl]-4-(trifluoromethyl)benzamide; Homo sapiens [Anandan 2009]
- 0.000096 mM for N-[2-(trifluoromethyl)phenyl]-1,2-benzoxazol-3-amine; Homo sapiens [Shen 2009c]
- 0.000097 mM for 1-trifluoromethoxyphenyl-3-(1-acetylpiperidin-4-yl)urea (in bis-Tris/HCl buffer, pH 7.0, at 25°C); Mus musculus [Liu 2009a]
- 0.0000971 mM for N-(3,5-dimethyladamantan-1-yl)-N'-(3,5,7-trimethyladamantan-1-yl)urea (pH 7.4, 37°C); Rattus norvegicus [Burmistrov 2018]
- 0.0001 mM for (4-methylphenyl)[3-(2-naphthyl)oxiran-2-yl]methanone (IC50 is 0.00010 mM); Mus musculus [Morisseau 1998]
- 0.0001 mM for 3-[4-[(1-[[(1R,3S)-2,2-dimethyl-3-phenylcyclopropyl]carbamoyl]piperidin-4-yl)oxy]phenyl]propanoic acid (pH and temperature not specified in the publication); Homo sapiens, Rattus norvegicus [Takai 2015]
- 0.0001 mM for 3-[4-[(1-[[(1S,2S,3R)-2-methyl-3-phenylcyclopropyl]carbamoyl]piperidin-4-yl)oxy]phenyl]propanoic acid (pH and temperature not specified in the publication); Rattus norvegicus [Takai 2015]
- 0.0001 mM for N-(4-chlorophenyl)-3-[3-(morpholin-4-yl)-3-oxopropyl]-3-phenylpiperidine-1-carboxamide; Rattus norvegicus [Shen 2009b]
- 0.0001 mM for pyridine-2-carboxylic acid (3,3-diphenyl-propyl)-amide; Homo sapiens [Eldrup 2009]
- 0.000102 mM for N-cyclohexyl-1-[(2,4-dimethylphenyl)sulfonyl]piperidine-4-carboxamide (pH and temperature not specified in the publication); Homo sapiens [Pecic 2013]
- 0.0001069 mM for N-adamantan-1-yl-N'-(3,5,7-trimethyladamantan-1-yl)urea (pH 7.4, 37°C); Mus musculus [Burmistrov 2018]
- 0.000107 mM for 12-(3-adamantan-1-yl-ureido)dodecanoic acid (in 25 mM Bis-Tris-HCl, pH 7.0, at 37°C); Homo sapiens [la Buscato 2012]
- 0.00011 mM for 2-(hydroxymethyl)-N-[4-(trifluoromethoxy)phenyl]piperidine-1-carboxamide; Rattus norvegicus [Eldrup 2010]

References:
[Morisseau 1998] Morisseau, C.; Du, G.; Newman, J.W.; Hammock, B.D. Mechanism of mammalian soluble epoxide hydrolase inhibition by chalcone oxide derivatives (1998), Arch. Biochem. Biophys., 356, 214-228.
[McElroy 2003] McElroy, N.R.; Jurs, P.C. QSAR and classification of murine and human soluble epoxide hydrolase inhibition by urea-like compounds (2003), J. Med. Chem., 46, 1066-1080.
[Wolf 2006] Wolf, N.M.; Morisseau, C.; Jones, P.D.; Hock, B.; Hammock, B.D. Development of a high-throughput screen for soluble epoxide hydrolase inhibition (2006), Anal. Biochem., 355, 71-80.
[Hwang 2007] Hwang, S.H.; Tsai, H.J.; Liu, J.Y.; Morisseau, C.; Hammock, B.D. Orally bioavailable potent soluble epoxide hydrolase inhibitors (2007), J. Med. Chem., 50, 3825-3840.
[Anandan 2009] Anandan, S.K.; Do, Z.N.; Webb, H.K.; Patel, D.V.; Gless, R.D. Non-urea functionality as the primary pharmacophore in soluble epoxide hydrolase inhibitors (2009), Bioorg. Med. Chem. Lett., 19, 1066-1070.
[Xie 2009] Xie, Y.; Liu, Y.; Gong, G.; Smith, D.H.; Yan, F.; Rinderspacher, A.; Feng, Y.; Zhu, Z.; Li, X.; Deng, S.X.; Branden, L.; Vidovi?, D.; Chung, C.; Schuerer, S.; Morisseau, C.; Hammock, B.D.; Landry, D.W. Discovery of potent non-urea inhibitors of soluble epoxide hydrolase (2009), Bioorg. Med. Chem. Lett., 19, 2354-2359.
[Liu 2009a] Liu, J.Y.; Tsai, H.J.; Hwang, S.H.; Jones, P.D.; Morisseau, C.; Hammock, B.D. Pharmacokinetic optimization of four soluble epoxide hydrolase inhibitors for use in a murine model of inflammation (2009), Br. J. Pharmacol., 156, 284-296.
[Harris 2008] Harris, T.R.; Aronov, P.A.; Hammock, B.D. Soluble epoxide hydrolase homologs in Strongylocentrotus purpuratus suggest a gene duplication event and subsequent divergence (2008), DNA Cell Biol., 27, 467-477.
[Shen 2009a] Shen, H.C.; Ding, F.X.; Wang, S.; Xu, S.; Chen, H.S.; Tong, X.; Tong, V.; Mitra, K.; Kumar, S.; Zhang, X.; Chen, Y.; Zhou, G.; Pai, L.Y.; Alonso-Galicia, M.; Chen, X.; Zhang, B.; Tata, J.R.; Berger, J.P.; Colletti, S.L. Discovery of spirocyclic secondary amine-derived tertiary ureas as highly potent, selective and bioavailable soluble epoxide hydrolase inhibitors (2009), Bioorg. Med. Chem. Lett., 19, 3398-3404.
[Shen 2009b] Shen, H.C.; Ding, F.X.; Deng, Q.; Xu, S.; Chen, H.S.; Tong, X.; Tong, V.; Zhang, X.; Chen, Y.; Zhou, G.; Pai, L.Y.; Alonso-Galicia, M.; Zhang, B.; Roy, S.; Tata, J.R.; Berger, J.P.; Colletti, S.L. Discovery of 3,3-disubstituted piperidine-derived trisubstituted ureas as highly potent soluble epoxide hydrolase inhibitors (2009), Bioorg. Med. Chem. Lett., 19, 5314-5320.
[Shen 2009c] Shen, H.C.; Ding, F.X.; Deng, Q.; Xu, S.; Tong, X.; Zhang, X.; Chen, Y.; Zhou, G.; Pai, L.Y.; Alonso-Galicia, M.; Roy, S.; Zhang, B.; Tata, J.R.; Berger, J.P.; Colletti, S.L. A strategy of employing aminoheterocycles as amide mimics to identify novel, potent and bioavailable soluble epoxide hydrolase inhibitors (2009), Bioorg. Med. Chem. Lett., 19, 5716-5721.
[Taylor 2009] Taylor, S.J.; Soleymanzadeh, F.; Eldrup, A.B.; Farrow, N.A.; Muegge, I.; Kukulka, A.; Kabcenell, A.K.; De Lombaert, S. Design and synthesis of substituted nicotinamides as inhibitors of soluble epoxide hydrolase (2009), Bioorg. Med. Chem. Lett., 19, 5864-5868.
[Eldrup 2010] Eldrup, A.B.; Soleymanzadeh, F.; Farrow, N.A.; Kukulka, A.; De Lombaert, S. Optimization of piperidyl-ureas as inhibitors of soluble epoxide hydrolase (2010), Bioorg. Med. Chem. Lett., 20, 571-575.
[Tsai 2010] Tsai, H.J.; Hwang, S.H.; Morisseau, C.; Yang, J.; Jones, P.D.; Kasagami, T.; Kim, I.H.; Hammock, B.D. Pharmacokinetic screening of soluble epoxide hydrolase inhibitors in dogs (2010), Eur. J. Pharm. Sci., 40, 222-238.
[Shen 2009d] Shen, H.; Ding, F.; Wang, S.; Deng, Q.; Zhang, X.; Chen, Y.; Zhou, G.; Xu, S.; Chen, H.; Tong, X.; Tong, V.; Mitra, K.; Kumar, S.; Tsai, C.; Stevenson, A.; Pai, L.; Alonso-Galicia, M.; Chen, X.; Soisson, S.; Roy, S.; Zhang, B.; Tata, J.; Berger, J.; Colle Discovery of a highly potent, selective, and bioavailable soluble epoxide hydrolase inhibitor with excellent ex vivo target engagement (2009), J. Med. Chem., 52, 5009-5012.
[Eldrup 2009] Eldrup, A.B.; Soleymanzadeh, F.; Taylor, S.J.; Muegge, I.; Farrow, N.A.; Joseph, D.; McKellop, K.; Man, C.C.; Kukulka, A.; De Lombaert, S. Structure-based optimization of arylamides as inhibitors of soluble epoxide hydrolase (2009), J. Med. Chem., 52, 5880-5895.
[Xing 2011] Xing, L.; McDonald, J.J.; Kolodziej, S.A.; Kurumbail, R.G.; Williams, J.M.; Warren, C.J.; ONeal, J.M.; Skepner, J.E.; Roberds, S.L. Discovery of potent inhibitors of soluble epoxide hydrolase by combinatorial library design and structure-based virtual screening (2011), J. Med. Chem., 54, 1211-1222.
[Thalji 2013] Thalji, R.K.; McAtee, J.J.; Belyanskaya, S.; Brandt, M.; Brown, G.D.; Costell, M.H.; Ding, Y.; Dodson, J.W.; Eisennagel, S.H.; Fries, R.E.; Gross, J.W.; Harpel, M.R.; Holt, D.A.; Israel, D.I.; Jolivette, L.J.; Krosky, D.; Li, H.; Lu, Q.; Mandichak, T.; Roethke, T.; Schnackenberg, C.G.; Schwartz, B.; Shewchuk, L.M. Discovery of 1-(1,3,5-triazin-2-yl)piperidine-4-carboxamides as inhibitors of soluble epoxide hydrolase (2013), Bioorg. Med. Chem. Lett., 23, 3584-3588.
[Pecic 2013] Pecic, S.; Pakhomova, S.; Newcomer, M.E.; Morisseau, C.; Hammock, B.D.; Zhu, Z.; Rinderspacher, A.; Deng, S.X. Synthesis and structure-activity relationship of piperidine-derived non-urea soluble epoxide hydrolase inhibitors (2013), Bioorg. Med. Chem. Lett., 23, 417-421.
[Burmistrov 2014] Burmistrov, V.; Morisseau, C.; Lee, K.S.; Shihadih, D.S.; Harris, T.R.; Butov, G.M.; Hammock, B.D. Symmetric adamantyl-diureas as soluble epoxide hydrolase inhibitors (2014), Bioorg. Med. Chem. Lett., 24, 2193-2197.
[Kim 2014] Kim, I.H.; Lee, I.H.; Nishiwaki, H.; Hammock, B.D.; Nishi, K. Structure-activity relationships of substituted oxyoxalamides as inhibitors of the human soluble epoxide hydrolase (2014), Bioorg. Med. Chem., 22, 1163-1175.
[la Buscato 2012] la Buscato, E.; Bloecher, R.; Lamers, C.; Klingler, F.M.; Hahn, S.; Steinhilber, D.; Schubert-Zsilavecz, M.; Proschak, E. Design and synthesis of dual modulators of soluble epoxide hydrolase and peroxisome proliferator-activated receptors (2012), J. Med. Chem., 55, 10771-10775.
[Lee 2014] Lee, K.S.; Liu, J.Y.; Wagner, K.M.; Pakhomova, S.; Dong, H.; Morisseau, C.; Fu, S.H.; Yang, J.; Wang, P.; Ulu, A.; Mate, C.A.; Nguyen, L.V.; Hwang, S.H.; Edin, M.L.; Mara, A.A.; Wulff, H.; Newcomer, M.E.; Zeldin, D.C.; Hammock, B.D. Optimized inhibitors of soluble epoxide hydrolase improve in vitro target residence time and in vivo efficacy (2014), J. Med. Chem., 57, 7016-7030.
[Liu 2015] Liu, J.Y.; Tsai, H.J.; Morisseau, C.; Lango, J.; Hwang, S.H.; Watanabe, T.; Kim, I.H.; Hammock, B.D. In vitro and in vivo metabolism of N-adamantyl substituted urea-based soluble epoxide hydrolase inhibitors (2015), Biochem. Pharmacol., 98, 718-731 .
[Burmistrov 2018] Burmistrov, V.; Morisseau, C.; Harris, T.R.; Butov, G.; Hammock, B.D. Effects of adamantane alterations on soluble epoxide hydrolase inhibition potency, physical properties and metabolic stability (2018), Bioorg. Chem., 76, 510-527 .
[Takai 2015] Takai, K.; Chiyo, N.; Nakajima, T.; Nariai, T.; Ishikawa, C.; Nakatani, S.; Ikeno, A.; Yamamoto, S.; Sone, T. Three-dimensional rational approach to the discovery of potent substituted cyclopropyl urea soluble epoxide hydrolase inhibitors (2015), Bioorg. Med. Chem. Lett., 25, 1705-1708 .
[Bloecher 2016] Bloecher, R.; Lamers, C.; Wittmann, S.K.; Merk, D.; Hartmann, M.; Weizel, L.; Diehl, O.; Brueggerhoff, A.; Boss, M.; Kaiser, A.; Schader, T.; Goebel, T.; Grundmann, M.; Angioni, C.; Heering, J.; Geisslinger, G.; Wurglics, M.; Kostenis, E.; Bruene, B.; Steinhilber, D.; Schubert-Zsilavecz, M.; Kahn, K.a.h.n.t. N-Benzylbenzamides a novel merged scaffold for orally available dual soluble epoxide hydrolase/peroxisome proliferator-activated receptor gamma modulators (2016), J. Med. Chem., 59, 61-81 .
[Meirer 2016] Meirer, K.; Glatzel, D.; Kretschmer, S.; Wittmann, S.K.; Hartmann, M.; Bloecher, R.; Angioni, C.; Geisslinger, G.; Steinhilber, D.; Hofmann, B.; Fuerst, R.; Proschak, E. Design, synthesis and cellular characterization of a dual inhibitor of 5-lipoxygenase and soluble epoxide hydrolase (2016), Molecules, 22, 45-54 .